Pla2g7, phospholipase A2, group VII (platelet-activating factor acetylhydrolase, plasma) (Mus musculus)

Lipid-related gene in the LIPID MAPS Proteome Database (LMP000370). Gene ID 27226. UniProt Q60963.

Synonyms: R75400
Alternate names: platelet-activating factor acetylhydrolase; LDL-PLA(2); PAF 2-acylhydrolase; PAF acetylhydrolase; LDL-associated phospholipase A2; 1-alkyl-2-acetylglycerophosphocholine esterase; 2-acetyl-1-alkylglycerophosphocholine esterase
Map Location: 17 17 C
EC Number: 3.1.1.47
Catalytic Activity: 1-alkyl-2-acetyl-sn-glycero-3-phosphocholine + H(2)O = 1-alkyl-sn-glycero-3-phosphocholine + acetate.
Function: Modulates the action of platelet-activating factor (PAF) by hydrolyzing the sn-2 ester bond to yield the biologically inactive lyso-PAF. Has a specificity for substrates with a short residue at the sn-2 position. It is inactive against long-chain phospholipids.
Similarity: Belongs to the AB hydrolase superfamily. Lipase family. {ECO:0000305}.
Subcellular Location: Secreted, extracellular space.
Tissue Specificity: Plasma.
KEGG pathways: Ether lipid metabolism; Metabolic pathways
Reactome pathways: Peptide hormone metabolism; Synthesis, secretion, and deacylation of Ghrelin
GO function: 1-alkyl-2-acetylglycerophosphocholine esterase activity (IEA); calcium-independent phospholipase A2 activity (IEA); phospholipid binding (IEA)
GO process: inflammatory response (TAS); lipid catabolic process (IEA); lipid oxidation (IEA); low-density lipoprotein particle remodeling (IEA); plasma lipoprotein particle oxidation (IEA); positive regulation of monocyte chemotaxis (IEA)
GO component: cytoplasm (IEA); low-density lipoprotein particle (IEA)
Domains: Alpha/Beta hydrolase fold; Platelet-activating factor acetylhydrolase; Platelet-activating factor acetylhydrolase, eucaryote